Reaction: O-phospho-L-homoserine (MNXM1334) + L-selenocysteine (MNXM732923) = L-selenocystathionine (MNXM731932) + phosphate (MNXM9)
Mass and charge balanced.

The same reaction in each source database:
- BiGG: Phosphate + Selenocystathionine = H+ + O-Phospho-L-homoserine + Selenocysteine
- KEGG: C05702 + L-Selenocysteine <=> L-Selenocystathionine + Orthophosphate
- MetaCyc: L-selenocysteine + O-phospho-L-homoserine => phosphate + L-selenocystathionine
- ModelSEED: Selenocysteine + O-Phosphorylhomoserine = Phosphate + Selenocystathionine
- ModelSEED: O-Phospho-L-homoserine + Selenocysteine = Phosphate + Selenocystathionine

Names: O-Phosphorylhomoserine succinate-lyase (adding cysteine), cytosol; O-Phosphorylhomoserine succinate-lyase (adding cysteine), chloroplast; O-phosphorylhomoserine:selenocysteine Se-(3-amino-3-carboxypropyl)transferase; O-phosphorylhomoserine phosphate-lyase (adding selenocysteine); R04944; cystathionine gamma-synthase, O-succinylhomoserine (Thiol)-lyase (CGS); RXN-12728.c; RXN-12728.d; cystathionine gamma-synthase, chloroplast / O-succinylhomoserine (Thiol)-lyase (CGS); R_R04944_c; cystathionine gamma-synthase
EC numbers: 2.5.1; 2.5.1.-; 2.5.1.48 (cystathionine gamma-synthase)
Source identifiers: BiGG PHOMSELCYSL, BiGG PHOMSELCYSLh, KEGG R04944, MetaCyc RXN-12728, ModelSEED rxn06820, ModelSEED rxn15500, ModelSEED rxn23134, ModelSEED rxn23135, ModelSEED rxn31264
MetaNetX MNXR102639
